ModelSEED model template for Gram-negative bacteria, version 7. Each reaction is followed by the functional roles that bring it into a model.

NADH + H2O2 + H+ => 2 H2O + NAD (rxn00066; conditional)
  requires: NADH peroxidase (EC 1.11.1.1) OR (Alkyl hydroperoxide reductase protein F AND Alkyl hydroperoxide reductase protein F (EC 1.6.4.-) AND Alkyl hydroperoxide reductase protein C (EC 1.11.1.15))
NAD + D-glucitol 6-phosphate <=> NADH + H+ + D-fructose-6-phosphate (rxn00546; conditional)
  requires: Mannitol-1-phosphate 5-dehydrogenase (EC 1.1.1.17)
PPi + D-fructose-6-phosphate <=> Phosphate + H+ + D-fructose-1,6-bisphosphate (rxn00551; conditional)
  requires: Pyrophosphate--fructose 6-phosphate 1-phosphotransferase, beta subunit (EC 2.7.1.90) OR Pyrophosphate--fructose 6-phosphate 1-phosphotransferase, alpha subunit (EC 2.7.1.90)
ATP + CoA + Propionate => PPi + AMP + H+ + Propionyl-CoA (rxn00674; conditional)
  requires: Propionate--CoA ligase (EC 6.2.1.17)
Phosphoenolpyruvate + Glycerone => Pyruvate + Glycerone-phosphate (rxn00745; conditional)
  requires: DHA-specific phosphocarrier protein HPr AND Phosphoenolpyruvate-dihydroxyacetone phosphotransferase (EC 2.7.1.121), dihydroxyacetone binding subunit DhaK AND DHA-specific EI component AND Phosphotransferase system, phosphocarrier protein HPr AND DHA-specific IIA component AND Phosphoenolpyruvate-dihydroxyacetone phosphotransferase (EC 2.7.1.121), ADP-binding subunit DhaL AND Phosphoenolpyruvate-dihydroxyacetone phosphotransferase (EC 2.7.1.121), subunit DhaM
Pyruvate + H+ => CO2 + Acetaldehyde (rxn00168; conditional)
  requires: Pyruvate decarboxylase (EC 4.1.1.1)
NAD + CoA + ACTN <=> NADH + Acetyl-CoA + H+ + Acetaldehyde (rxn09953; conditional)
  requires: Acetoin dehydrogenase E1 component beta-subunit (EC 1.2.4.-) AND Acetoin dehydrogenase E1 component alpha-subunit (EC 1.2.4.-) AND Acetoin dehydrogenase E1 component beta-subunit (EC 2.3.1.190) AND Acetoin dehydrogenase E1 component alpha-subunit (EC 2.3.1.190)
H2O + 1,3-Bisphospho-D-glycerate => Phosphate + H+ + 3-Phosphoglycerate (rxn01103; conditional)
  requires: Acylphosphate phosphohydrolase (EC 3.6.1.7), putative OR Acylphosphate phosphohydrolase (EC 3.6.1.7)
NAD + Dihydrolipoamide <=> NADH + H+ + Lipoamide (rxn01241; conditional)
  requires: Dihydrolipoamide dehydrogenase of branched-chain alpha-keto acid dehydrogenase (EC 1.8.1.4) OR Dihydrolipoamide dehydrogenase (EC 1.8.1.4) OR Dihydrolipoamide dehydrogenase of 2-oxoglutarate dehydrogenase (EC 1.8.1.4) OR Dihydrolipoamide dehydrogenase of pyruvate dehydrogenase complex (EC 1.8.1.4) OR Dihydrolipoamide dehydrogenase of acetoin dehydrogenase (EC 1.8.1.4) OR Putative Dihydrolipoamide dehydrogenase (EC 1.8.1.4)
H2O + Brachiose => 2 D-Glucose (rxn01259; conditional)
  requires: Oligo-1,6-glucosidase (EC 3.2.1.10)
D-Glucose <=> D-Fructose (rxn00223; conditional)
  requires: Xylose isomerase (EC 5.3.1.5)
ATP + D-Fructose => ADP + H+ + D-fructose-6-phosphate (rxn00547; conditional)
  requires: Fructokinase (EC 2.7.1.4)
NAD + 3-Hydroxyisobutyrate <=> NADH + H+ + 3-Oxo-2-methylpropanoate (rxn01480; conditional)
  requires: 3-hydroxyisobutyrate dehydrogenase (EC 1.1.1.31)
NADP + 1,2-Propanediol <=> NADPH + H+ + Lactaldehyde (rxn01879; conditional)
  requires: Putative iron-containing NADPH-dependent propanol dehydrogenase
O2 + 2 Isobutyryl-CoA => 2 H2O + 2 Methacrylyl-CoA (rxn01923; conditional)
  requires: Butyryl-CoA dehydrogenase (EC 1.3.99.2)
H+ + ALCTT => CO2 + ACTN (rxn02113; conditional)
O2 + 2 2-Methylbutyryl-CoA => 2 H2O + 2 Tiglyl-CoA (rxn02268; conditional)
  requires: Acyl-CoA dehydrogenase, short-chain specific (EC 1.3.99.2) OR Butyryl-CoA dehydrogenase (EC 1.3.99.2)
NAD + (S,S)-2,3-Butanediol <=> NADH + H+ + (S)-Acetoin (rxn02632; conditional)
  requires: 2,3-butanediol dehydrogenase, R-alcohol forming, (R)- and (S)-acetoin-specific (EC 1.1.1.4) OR 2,3-butanediol dehydrogenase, S-alcohol forming, (S)-acetoin-specific (EC 1.1.1.76)
ATP + DKH => ADP + H+ + DKHP (rxn03932; conditional)
  requires: 5-deoxy-glucuronate isomerase (EC 5.3.1.-) OR 5-keto-2-deoxygluconokinase (EC 2.7.1.92)
NAD + L-Idonate <=> NADH + H+ + 5-Dehydrogluconate (rxn03953; conditional)
  requires: L-idonate 5-dehydrogenase (EC 1.1.1.264)
NADP + L-Idonate <=> NADPH + H+ + 5-Dehydrogluconate (rxn03954; conditional)
  requires: L-idonate 5-dehydrogenase (EC 1.1.1.264)
NADP + GLCN <=> NADPH + H+ + 5-Dehydrogluconate (rxn01278; conditional)
  requires: 5-keto-D-gluconate 5-reductase (EC 1.1.1.69)
Phosphoenolpyruvate [cytosol] + N-Acetyl-D-glucosamine [extracellular] <=> Pyruvate [cytosol] + N-Acetyl-D-glucosamine 6-phosphate [cytosol] (rxn05485; conditional)
  requires: Phosphoenolpyruvate-protein phosphotransferase of PTS system (EC 2.7.3.9) AND Phosphocarrier protein of PTS system AND PTS system, N-acetylglucosamine-specific IIB component (EC 2.7.1.69) AND PTS system, N-acetylglucosamine-specific IIC component (EC 2.7.1.69)
Phosphoenolpyruvate [cytosol] + Dulcose [extracellular] <=> Pyruvate [cytosol] + Galactitol 1-phosphate [cytosol] (rxn05567; conditional)
  requires: Phosphoenolpyruvate-protein phosphotransferase of PTS system (EC 2.7.3.9) AND PTS system, galactitol-specific IIA component (EC 2.7.1.69) AND PTS system, galactitol-specific IIB component (EC 2.7.1.69) AND PTS system, galactitol-specific IIC component (EC 2.7.1.69) AND Phosphocarrier protein of PTS system AND PTS system, galactitol-specific IIC component AND PTS system, galactitol-specific IIA component (EC 2.7.1.200) AND PTS system, galactitol-specific IIB component (EC 2.7.1.200) AND galactitol PTS, EIIB( EC:2.7.1.69 )
TPP + ALCTT <=> Pyruvate + 2-Hydroxyethyl-ThPP (rxn02185; conditional)
2-Oxobutyrate + 2-Hydroxyethyl-ThPP <=> TPP + 2-Aceto-2-hydroxybutanoate (rxn03194; conditional)
Phosphoenolpyruvate [cytosol] + Ursin [extracellular] => Pyruvate [cytosol] + Arbutin-6P [cytosol] (rxn05501; conditional)
  requires: PTS system, beta-glucoside-specific IIB component (EC 2.7.1.69) AND PTS system, beta-glucoside-specific IIC component (EC 2.7.1.69) AND Phosphocarrier protein of PTS system AND Phosphoenolpyruvate-protein phosphotransferase of PTS system (EC 2.7.3.9) AND PTS system, beta-glucoside-specific IIA component (EC 2.7.1.69) AND PTS system, arbutin-, cellobiose-, and salicin-specific IIBC component (EC 2.7.1.69) AND PTS system, arbutin-, cellobiose-, and salicin-specific IIC component AND PTS system, arbutin-, cellobiose-, and salicin-specific IIB component AND PTS system, arbutin-like IIBC component
Phosphoenolpyruvate [cytosol] + CELB [extracellular] <=> Pyruvate [cytosol] + cellobiose 6-phoshate [cytosol] (rxn05518; conditional)
  requires: PTS system, cellobiose-specific IIC component (EC 2.7.1.69) AND PTS system, cellobiose-specific IIA component (EC 2.7.1.69) AND PTS system, arbutin-, cellobiose-, and salicin-specific IIBC component (EC 2.7.1.69) AND PTS system, arbutin-, cellobiose-, and salicin-specific IIC component AND PTS system, lactose/cellobiose-specific IIB component AND PTS system, lichenan-, cellobiose-specific IIA component (EC 2.7.1.69) AND PTS system, lichenan-, cellobiose-specific IIB component AND PTS system, arbutin-, cellobiose-, and salicin-specific IIB component AND PTS system, cellobiose-specific IIC component AND PTS system, lactose/cellobiose specific IIB subunit AND PTS system, cellobiose-specific IIB component (EC 2.7.1.69) AND PTS system, cellobiose-specific IIB component (EC 2.7.1.205) AND PTS system, cellobiose-specific IIA component (EC 2.7.1.205)
H2O + cellobiose 6-phoshate => D-Glucose + D-glucose-6-phosphate (rxn00608; conditional)
  requires: 6-phospho-beta-glucosidase (EC 3.2.1.86)
NADP + D-glucose-6-phosphate => NADPH + H+ + 6-phospho-D-glucono-1-5-lactone (rxn00604; conditional)
  requires: Glucose-6-phosphate 1-dehydrogenase (EC 1.1.1.49)
Formate [extracellular] + H+ [extracellular] <=> Formate [cytosol] + H+ [cytosol] (rxn05559; universal)
  requires: formate/nitrite transporter family protein OR Formate efflux transporter (TC 2.A.44 family) OR Formate efflux transporter FocA
Phosphoenolpyruvate [cytosol] + Salicin [extracellular] => Pyruvate [cytosol] + Salicin-6P [cytosol] (rxn05647; conditional)
  requires: PTS system, beta-glucoside-specific IIB component (EC 2.7.1.69) AND PTS system, beta-glucoside-specific IIC component (EC 2.7.1.69) AND Phosphocarrier protein of PTS system AND Phosphoenolpyruvate-protein phosphotransferase of PTS system (EC 2.7.3.9) AND PTS system, beta-glucoside-specific IIA component (EC 2.7.1.69) AND PTS system, arbutin-, cellobiose-, and salicin-specific IIBC component (EC 2.7.1.69) AND PTS system, arbutin-, cellobiose-, and salicin-specific IIC component AND PTS system, arbutin-, cellobiose-, and salicin-specific IIB component
NADH + H+ + (2E)-Hexadecenoyl-CoA => NAD + Palmitoyl-CoA (rxn05732; conditional)
  requires: Acyl-CoA dehydrogenase, short-chain specific (EC 1.3.99.2)
H2O + NAD + Aminoacetaldehyde => NADH + Glycine + 2 H+ (rxn05735; conditional)
  requires: Aldehyde dehydrogenase (EC 1.2.1.3)
CO2 + H+ + Succinyl-CoA + Reducedferredoxin => CoA + 2-Oxoglutarate + Oxidizedferredoxin (rxn05939; conditional)
2-Oxoglutarate [extracellular] + H+ [extracellular] <=> 2-Oxoglutarate [cytosol] + H+ [cytosol] (rxn05493; conditional)
  requires: 2-oxoglutarate/malate translocator OR Alpha-ketoglutarate permease OR alpha-ketoglutarate transporter, MFS superfamily OR alpha-ketoglutarate permease, putative
NADH + H+ + Ubiquinone-8 => NAD + Ubiquinol-8 (rxn08975; conditional)
  requires: NADH dehydrogenase (EC 1.6.99.3) OR NADH dehydrogenase, subunit 5 OR Quinone oxidoreductase (EC 1.6.5.5) OR putative quinone oxidoreductase( EC:1.6.5.5 ) OR quinone oxidoreductase ( NADPH:quinone reductase) (EC 1.1.1.-) OR quinone oxidoreductase OR Putative oxidoreductase SMc00968 OR Probable NADPH quinone oxidoreductase FadB4 OR Putative oxidoreductase YncB OR NADPH:quinone reductase
NADH + H+ + 2-Demethylmenaquinone 8 => NAD + 2-Demethylmenaquinol 8 (rxn08976; conditional)
  requires: NADH dehydrogenase (EC 1.6.99.3) OR NADH dehydrogenase, subunit 5
Glycerol-3-phosphate + 2-Demethylmenaquinone 8 => Glycerone-phosphate + 2-Demethylmenaquinol 8 (rxn08558; conditional)
  requires: Aerobic glycerol-3-phosphate dehydrogenase (EC 1.1.5.3) OR (Anaerobic glycerol-3-phosphate dehydrogenase subunit A (EC 1.1.5.3) AND Anaerobic glycerol-3-phosphate dehydrogenase subunit B (EC 1.1.5.3))
Glycerol-3-phosphate + Menaquinone 8 => Glycerone-phosphate + Menaquinol 8 (rxn08557; conditional)
  requires: Aerobic glycerol-3-phosphate dehydrogenase (EC 1.1.5.3) OR (Anaerobic glycerol-3-phosphate dehydrogenase subunit A (EC 1.1.5.3) AND Anaerobic glycerol-3-phosphate dehydrogenase subunit B (EC 1.1.5.3))
Glycolate + Menaquinone 8 => Glyoxalate + Menaquinol 8 (rxn08656; conditional)
  requires: Glycolate dehydrogenase (EC 1.1.99.14), subunit GlcD AND Glycolate dehydrogenase (EC 1.1.99.14), FAD-binding subunit GlcE AND Glycolate dehydrogenase (EC 1.1.99.14), iron-sulfur subunit GlcF
H+ [extracellular] + Glycolate [extracellular] <=> H+ [cytosol] + Glycolate [cytosol] (rxn05470; conditional)
  requires: Glycolate permease
Glycolate + Ubiquinone-8 => Glyoxalate + Ubiquinol-8 (rxn08655; conditional)
  requires: Glycolate dehydrogenase (EC 1.1.99.14), subunit GlcD AND Glycolate dehydrogenase (EC 1.1.99.14), FAD-binding subunit GlcE AND Glycolate dehydrogenase (EC 1.1.99.14), iron-sulfur subunit GlcF
H2O + NAD + Glyoxalate <=> NADH + 2 H+ + Oxalate (rxn05734; conditional)
  requires: Aldehyde dehydrogenase (EC 1.2.1.3)
H2O + alpha-Methyl-D-glucoside <=> D-Glucose + Methanol (rxn09978; conditional)
  requires: Beta-glucosidase (EC 3.2.1.21)
H2O [cytosol] + ATP [cytosol] + D-Glucose [extracellular] => ADP [cytosol] + Phosphate [cytosol] + D-Glucose [cytosol] + H+ [cytosol] (rxn05147; conditional)
  requires: (Multiple sugar ABC transporter, substrate-binding protein AND Multiple sugar ABC transporter, membrane-spanning permease protein MsmG AND Multiple sugar ABC transporter, membrane-spanning permease protein MsmF AND ABC transport protein, ATP-binding component AND ABC sugar transporter, periplasmic ligand binding protein AND ABC sugar transporter, ATP-binding subunit AND ABC sugar transporter, ATP-binding component AND Multiple sugar ABC transporter, ATP-binding protein) OR (Glucose ABC transporter, ATP-binding subunit (EC 3.6.3.-) AND Glucose ABC transporter, substrate-binding component AND Glucose ABC transporter, ATP-binding component AND Glucose ABC transporter, permease component AND Glucose ABC transporter, substrate-binding protein)
Maltose + Amylotriose <=> D-Glucose + Maltotetraose (rxn08126; conditional)
  requires: 4-alpha-glucanotransferase (amylomaltase) (EC 2.4.1.25) OR 4-alpha-glucanotransferase (EC 2.4.1.25) OR 4-alpha-glucanotransferase MgtA (EC 2.4.1.25)
Maltose + Maltotetraose <=> D-Glucose + Maltopentaose (rxn08127; conditional)
  requires: 4-alpha-glucanotransferase (amylomaltase) (EC 2.4.1.25) OR 4-alpha-glucanotransferase (EC 2.4.1.25) OR 4-alpha-glucanotransferase MgtA (EC 2.4.1.25)
Maltose + Maltopentaose <=> D-Glucose + Maltohexaose (rxn08128; conditional)
  requires: 4-alpha-glucanotransferase (amylomaltase) (EC 2.4.1.25) OR 4-alpha-glucanotransferase (EC 2.4.1.25) OR 4-alpha-glucanotransferase MgtA (EC 2.4.1.25)
Maltose + Maltohexaose <=> D-Glucose + Maltoheptaose (rxn08129; conditional)
  requires: 4-alpha-glucanotransferase (amylomaltase) (EC 2.4.1.25)
H2O + Maltoheptaose <=> D-Glucose + Maltohexaose (rxn08936; conditional)
  requires: Oligo-1,6-glucosidase (EC 3.2.1.10)
H2O + Maltohexaose <=> D-Glucose + Maltopentaose (rxn08935; conditional)
  requires: Maltodextrin glucosidase (EC 3.2.1.20)
H2O + Maltopentaose <=> D-Glucose + Maltotetraose (rxn08934; conditional)
  requires: Maltodextrin glucosidase (EC 3.2.1.20)
H2O + Maltotetraose <=> D-Glucose + Amylotriose (rxn08933; conditional)
  requires: Oligo-1,6-glucosidase (EC 3.2.1.10)
H2O [cytosol] + ATP [cytosol] + Amylotriose [extracellular] => ADP [cytosol] + Phosphate [cytosol] + H+ [cytosol] + Amylotriose [cytosol] (rxn05608; conditional)
  requires: Maltoporin (maltose/maltodextrin high-affinity receptor, phage lambda receptor protein) AND Maltose/maltodextrin ABC transporter, substrate binding periplasmic protein MalE AND Maltose/maltodextrin ABC transporter, permease protein MalF AND Maltose/maltodextrin ABC transporter, permease protein MalG AND Maltose/maltodextrin transport ATP-binding protein MalK (EC 3.6.3.19)
H2O + Amylotriose <=> D-Glucose + Maltose (rxn05746; conditional)
  requires: Maltodextrin glucosidase (EC 3.2.1.20)
H2O [cytosol] + ATP [cytosol] + Maltose [extracellular] => ADP [cytosol] + Phosphate [cytosol] + H+ [cytosol] + Maltose [cytosol] (rxn05170; conditional)
  requires: (Maltose/maltodextrin ABC transporter, permease protein MalF AND Maltose/maltodextrin ABC transporter, permease protein MalG AND Maltoporin (maltose/maltodextrin high-affinity receptor, phage lambda receptor protein) AND Maltose/maltodextrin transport ATP-binding protein MalK (EC 3.6.3.19) AND Maltose/maltodextrin ABC transporter 2, permease protein MalF2 AND Maltose/maltodextrin ABC transporter, substrate binding periplasmic protein MalE AND Maltose/maltodextrin ABC transporter 2, permease protein MalG2 AND Maltose/maltodextrin transport ATP-binding protein MalK (EC 3.6.3.19); Multiple sugar ABC transporter, ATP-binding protein AND Maltose/maltodextrin ABC transporter 2, substrate binding periplasmic protein MalE2) OR Trehalose/maltose ABC transporter, substrate binding periplasmic protein OR (Maltodextrin ABC transporter, substrate-binding protein MdxE AND Maltodextrin ABC transporter, permease protein MdxG AND Maltodextrin ABC transporter, permease protein MdxF) OR (Multiple sugar ABC transporter, ATP-binding protein AND ABC transporter, permease protein 2 (cluster 1, maltose/g3p/polyamine/iron) AND Multiple sugar ABC transporter, membrane-spanning permease protein MsmG AND Multiple sugar ABC transporter, substrate-binding protein AND ABC transporter, permease protein 1 (cluster 1, maltose/g3p/polyamine/iron) AND Multiple sugar ABC transporter, membrane-spanning permease protein MsmF)
H2O + beta-Methylglucoside <=> D-Glucose + Methanol (rxn09979; conditional)
  requires: Beta-glucosidase (EC 3.2.1.21)
5 H2O + Dextrin => 6 D-Glucose (rxn09989; conditional)
  requires: Oligo-1,6-glucosidase (EC 3.2.1.10)
NADH + H+ + (2E)-Hexenoyl-CoA => NAD + Hexanoyl-CoA (rxn10010; conditional)
  requires: Acyl-CoA dehydrogenase, short-chain specific (EC 1.3.99.2)
NADH + H+ + (2E)-Octenoyl-CoA => NAD + Octanoyl-CoA (rxn10011; conditional)
  requires: Acyl-CoA dehydrogenase, short-chain specific (EC 1.3.99.2)
NADH + H+ + (2E)-Decenoyl-CoA => NAD + Decanoyl-CoA (rxn10012; conditional)
  requires: Acyl-CoA dehydrogenase, short-chain specific (EC 1.3.99.2)
NADH + H+ + (2E)-Dodecenoyl-CoA => NAD + Lauroyl-CoA (rxn10013; conditional)
  requires: Acyl-CoA dehydrogenase, short-chain specific (EC 1.3.99.2)
NADH + H+ + (2E)-Tetradecenoyl-CoA => NAD + Myristoyl-CoA (rxn10014; conditional)
  requires: Acyl-CoA dehydrogenase, short-chain specific (EC 1.3.99.2)
Succinate [extracellular] + 3 H+ [extracellular] <=> Succinate [cytosol] + 3 H+ [cytosol] (rxn10157; conditional)
  requires: (C4-dicarboxylate transporter DcuB AND C4-dicarboxylate transporter DcuA) OR (Anaerobic C4-dicarboxylate transporter DcuB AND Anaerobic C4-dicarboxylate transporter DcuA)
Phosphoenolpyruvate [cytosol] + LACT [extracellular] => Pyruvate [cytosol] + Lactose-6-phosphate [cytosol] (rxn10865; conditional)
  requires: PTS system, lactose-specific IIA component (EC 2.7.1.69) AND PTS system, lactose/cellobiose-specific IIB component AND PTS system, lactose-specific IIB component (EC 2.7.1.69) AND PTS system, lactose-specific IIA component (EC 2.7.1.207) AND PTS system, lactose-specific IIC component (EC 2.7.1.69) AND PTS system, lactose-specific IIB component (EC 2.7.1.207) AND PTS system, lactose/cellobiose specific IIB subunit AND PTS system, lactose-specific IIC component
Ubiquinone-8 + tricarballylate <=> cis-Aconitate + Ubiquinol-8 (rxn12500; conditional)
  requires: TcuA: flavoprotein used to oxidize tricarballylate to cis-aconitate AND TcuB: works with TcuA to oxidize tricarballylate to cis-aconitate
H2O + Glucose-1-phosphate => Phosphate + D-Glucose (rxn00221; conditional)
  requires: Glucose-1-phosphatase (EC 3.1.3.10) OR alpha-D-glucose 1-phosphate phosphatase YihX (EC 3.1.3.10) OR methylphosphothioglycerate phosphatase (EC 3.1.3.14) OR Glucose-1-phosphatase precursor (EC 3.1.3.10)
Citrate => Acetate + Oxaloacetate (rxn00265; conditional)
  requires: (Citrate lyase beta chain (EC 4.1.3.6) AND Citrate lyase alpha chain (EC 4.1.3.6) AND Citrate lyase gamma chain, acyl carrier protein (EC 4.1.3.6)) OR Citrate lyase gamma chain, acyl carrier protein
L-Malate + Menaquinone 8 => Oxaloacetate + Menaquinol 8 (rxn08901; conditional)
  requires: Malate:quinone oxidoreductase (EC 1.1.5.4)
NADH + H+ + Menaquinone 8 => NAD + Menaquinol 8 (rxn08971; conditional)
  requires: NADH dehydrogenase (EC 1.6.99.3) OR NADH dehydrogenase, subunit 5
UDP-glucose + D-glucose-6-phosphate <=> UDP + Trehalose 6-phosphate (rxn00605; conditional)
  requires: Alpha,alpha-trehalose-phosphate synthase [UDP-forming] (EC 2.4.1.15) OR Trehalose-6-phosphate synthase (EC 2.4.1.15)
Phosphate + Trehalose 6-phosphate <=> D-glucose-6-phosphate + beta-D-Glucose 1-phosphate (rxn04020; conditional)
  requires: Trehalose 6-phosphate phosphorylase (EC 2.4.1.216)
Inositol 1-phosphate <=> D-glucose-6-phosphate (rxn00609; conditional)
  requires: Inositol-1-phosphate synthase (EC 5.5.1.4)
Glycerol => H2O + Lactaldehyde (rxn00769; conditional)
H2O [cytosol] + ATP [cytosol] + Glycerol-3-phosphate [extracellular] => ADP [cytosol] + Phosphate [cytosol] + H+ [cytosol] + Glycerol-3-phosphate [cytosol] (rxn05158; conditional)
  requires: Glycerol-3-phosphate ABC transporter, permease protein UgpE (TC 3.A.1.1.3) AND SN-glycerol-3-phosphate transport system permease protein UgpA (TC 3.A.1.1.3) AND SN-glycerol-3-phosphate transport ATP-binding protein UgpC (TC 3.A.1.1.3) AND Glycerol-3-phosphate ABC transporter, substrate-binding protein GlpV AND SN-glycerol-3-phosphate transport system permease protein UgpE (TC 3.A.1.1.3) AND Glycerol-3-phosphate ABC transporter, permease protein GlpP AND Glycerol-3-phosphate ABC transporter, ATP-binding protein GlpT AND Glycerol-3-phosphate ABC transporter, ATP-binding protein GlpS AND Glycerol-3-phosphate ABC transporter, permease protein GlpQ AND Glycerol-3-phosphate ABC transporter, periplasmic glycerol-3-phosphate-binding protein (TC 3.A.1.1.3) AND Glycerol-3-phosphate ABC transporter, substrate-binding protein UgpB AND Glycerol-3-phosphate ABC transporter, permease protein UgpA (TC 3.A.1.1.3) AND Glycerol-3-phosphate ABC transporter, ATP-binding protein UgpC (TC 3.A.1.1.3)
H+ [extracellular] + Glycerol-3-phosphate [extracellular] <=> H+ [cytosol] + Glycerol-3-phosphate [cytosol] (rxn05578; conditional)
  requires: Glycerol-3-phosphate transporter
Glycerol-3-phosphate + Ubiquinone-8 => Glycerone-phosphate + Ubiquinol-8 (rxn08556; conditional)
  requires: Anaerobic glycerol-3-phosphate dehydrogenase subunit B (EC 1.1.5.3) AND Anaerobic glycerol-3-phosphate dehydrogenase subunit A (EC 1.1.5.3) AND Aerobic glycerol-3-phosphate dehydrogenase (EC 1.1.5.3) AND Anaerobic glycerol-3-phosphate dehydrogenase subunit C (EC 1.1.5.3)
H2O [cytosol] + ATP [cytosol] + D-Ribose [extracellular] => ADP [cytosol] + Phosphate [cytosol] + H+ [cytosol] + D-Ribose [cytosol] (rxn05160; conditional)
  requires: Putative ribose uptake protein RbsU, GRP transporter family (TC 2.A.7.5) AND Ribose ABC transporter, permease protein RbsC (TC 3.A.1.2.1) AND Ribose ABC transport system, high affinity permease RbsD (TC 3.A.1.2.1) AND Ribose ABC transport system, permease protein RbsC (TC 3.A.1.2.1) AND Ribose ABC transport system, periplasmic ribose-binding protein RbsB (TC 3.A.1.2.1) AND Ribose ABC transporter, substrate-binding protein RbsB (TC 3.A.1.2.1) AND Ribose ABC transporter, ATP-binding protein RbsA (TC 3.A.1.2.1) AND D-ribose pyranase (EC 5.4.99.62) AND Ribose ABC transport system, ATP-binding protein RbsA (TC 3.A.1.2.1)
H2O [cytosol] + ATP [cytosol] + D-Ribose [cytosol] => ADP [cytosol] + Phosphate [cytosol] + H+ [cytosol] + D-Ribose [extracellular] (rxn05644; conditional)
  requires: Ribose ABC transport system, ATP-binding protein RbsA (TC 3.A.1.2.1) AND Ribose ABC transport system, periplasmic ribose-binding protein RbsB (TC 3.A.1.2.1) AND Ribose ABC transport system, permease protein RbsC (TC 3.A.1.2.1) AND Ribose ABC transport system, high affinity permease RbsD (TC 3.A.1.2.1)
H+ [extracellular] + Cytidine [extracellular] <=> H+ [cytosol] + Cytidine [cytosol] (rxn05198; conditional)
  requires: Nucleoside permease NupC OR Nucleoside permease nupG OR Nucleoside:H+ symporter:Major facilitator superfamily MFS_1 OR Nucleoside:H+ symporter:Major facilitator superfamily OR nucleoside:H+ symporter
H+ [extracellular] + Uridine [extracellular] <=> H+ [cytosol] + Uridine [cytosol] (rxn05199; conditional)
  requires: Nucleoside permease NupC OR Nucleoside permease nupG OR Nucleoside:H+ symporter:Major facilitator superfamily MFS_1 OR Nucleoside:H+ symporter:Major facilitator superfamily OR nucleoside:H+ symporter
H+ [extracellular] + Thymidine [extracellular] <=> H+ [cytosol] + Thymidine [cytosol] (rxn05200; conditional)
  requires: Nucleoside permease NupC OR Nucleoside permease nupG OR Nucleoside:H+ symporter:Major facilitator superfamily MFS_1 OR Nucleoside:H+ symporter:Major facilitator superfamily OR nucleoside:H+ symporter
H+ [extracellular] + Deoxycytidine [extracellular] <=> H+ [cytosol] + Deoxycytidine [cytosol] (rxn05205; conditional)
  requires: Nucleoside permease NupC OR Nucleoside permease nupG OR Na+ dependent nucleoside transporter NupC
L-Malate [extracellular] + Na+ [extracellular] <=> L-Malate [cytosol] + Na+ [cytosol] (rxn05207; conditional)
  requires: Malate Na(+) symporter OR 2-oxoglutarate/malate translocator
H+ [cytosol] + L-Malate [cytosol] + D-Lactate [extracellular] + Na+ [extracellular] <=> H+ [extracellular] + L-Malate [extracellular] + D-Lactate [cytosol] + Na+ [cytosol] (rxn05208; conditional)
  requires: Malate Na(+) symporter
2 H+ [extracellular] + L-Malate [extracellular] + L-Lactate [cytosol] + Na+ [cytosol] <=> 2 H+ [cytosol] + L-Malate [cytosol] + L-Lactate [extracellular] + Na+ [extracellular] (rxn05604; conditional)
  requires: Malate Na(+) symporter
H+ [extracellular] + L-Lactate [extracellular] <=> H+ [cytosol] + L-Lactate [cytosol] (rxn05602; conditional)
  requires: L-lactate permease
Ca2+ [extracellular] + H+ [extracellular] + Citrate [extracellular] <=> Ca2+ [cytosol] + H+ [cytosol] + Citrate [cytosol] (rxn05213; conditional)
  requires: Ca(2+) Citrate symporter (TC 2.A.11.1.2)
H+ [extracellular] + Citrate [extracellular] + Mg [extracellular] <=> H+ [cytosol] + Citrate [cytosol] + Mg [cytosol] (rxn05214; conditional)
  requires: Mg(2+) Citrate transporter (TC 2.A.11.1.1)
H+ [extracellular] + Mg [extracellular] + Isocitrate [extracellular] <=> H+ [cytosol] + Mg [cytosol] + Isocitrate [cytosol] (rxn05589; conditional)
  requires: Mg(2+) Citrate transporter (TC 2.A.11.1.1)
H+ [extracellular] + Inosine [extracellular] <=> H+ [cytosol] + Inosine [cytosol] (rxn05316; conditional)
  requires: Nucleoside permease NupC OR Nucleoside permease nupG OR Nucleoside:H+ symporter:Major facilitator superfamily MFS_1 OR Nucleoside:H+ symporter:Major facilitator superfamily OR nucleoside:H+ symporter
H+ [extracellular] + Deoxyadenosine [extracellular] <=> H+ [cytosol] + Deoxyadenosine [cytosol] (rxn05317; conditional)
  requires: Nucleoside permease nupG OR (Nucleoside permease nupG AND Nucleoside permease NupC) OR Nucleoside:H+ symporter:Major facilitator superfamily MFS_1 OR Nucleoside:H+ symporter:Major facilitator superfamily OR nucleoside:H+ symporter
H+ [extracellular] + Adenosine [extracellular] <=> H+ [cytosol] + Adenosine [cytosol] (rxn05318; conditional)
  requires: Nucleoside permease NupC OR Nucleoside permease nupG
H2O [cytosol] + ATP [cytosol] + Thyminose [extracellular] => ADP [cytosol] + Phosphate [cytosol] + H+ [cytosol] + Thyminose [cytosol] (rxn05549; conditional)
  requires: Ribose ABC transport system, ATP-binding protein RbsA (TC 3.A.1.2.1) AND Ribose ABC transport system, periplasmic ribose-binding protein RbsB (TC 3.A.1.2.1) AND Ribose ABC transport system, permease protein RbsC (TC 3.A.1.2.1) AND Ribose ABC transport system, high affinity permease RbsD (TC 3.A.1.2.1)
H+ [extracellular] + Aminoethanol [extracellular] <=> H+ [cytosol] + Aminoethanol [cytosol] (rxn05551; conditional)
  requires: Ethanolamine permease
2 Phosphate [cytosol] + D-glucose-6-phosphate [extracellular] <=> 2 Phosphate [extracellular] + D-glucose-6-phosphate [cytosol] (rxn05563; conditional)
  requires: Hexose phosphate transport protein UhpT
H2O + Arbutin-6P <=> D-glucose-6-phosphate + Quinol (rxn08025; conditional)
  requires: 6-phospho-beta-glucosidase (EC 3.2.1.86)
H+ [extracellular] + D-Mucic acid [extracellular] <=> H+ [cytosol] + D-Mucic acid [cytosol] (rxn05565; conditional)
  requires: D-glucarate permease OR D-galactarate permease
H+ [extracellular] + GLCN [extracellular] <=> H+ [cytosol] + GLCN [cytosol] (rxn05571; conditional)
  requires: L-idonate, D-gluconate, 5-keto-D-gluconate transporter OR High-affinity gluconate transporter GntT OR Gluconate permease, Bsu4004 homolog OR Gluconate permease
H+ [extracellular] + D-Glucarate [extracellular] <=> H+ [cytosol] + D-Glucarate [cytosol] (rxn05572; conditional)
  requires: D-glucarate permease OR D-glucarate transporter
Glycerol [cytosol] <=> Glycerol [extracellular] (rxn05581; conditional)
  requires: Glycerol uptake facilitator protein
H+ [extracellular] + L-Inositol [extracellular] <=> H+ [cytosol] + L-Inositol [cytosol] (rxn05593; conditional)
  requires: Major myo-inositol transporter IolT OR Minor myo-inositol transporter IolF
H+ [extracellular] + L-Malate [extracellular] <=> H+ [cytosol] + L-Malate [cytosol] (rxn05605; conditional)
  requires: Anaerobic C4-dicarboxylate transporter DcuB OR C4-dicarboxylate transport protein OR 2-oxoglutarate/malate translocator OR L-malate or citrate/H+ symporter CimH (TC 2.A.24.2.4) OR Anaerobic C4-dicarboxylate transporter DcuA
L-Malate + Ubiquinone-8 => Oxaloacetate + Ubiquinol-8 (rxn08900; conditional)
  requires: Malate:quinone oxidoreductase (EC 1.1.5.4)
H+ [extracellular] + Melibiose [extracellular] <=> H+ [cytosol] + Melibiose [cytosol] (rxn05612; conditional)
  requires: Melibiose carrier protein, Na+/melibiose symporter
H+ [extracellular] + L-Rhamnose [extracellular] <=> H+ [cytosol] + L-Rhamnose [cytosol] (rxn05646; conditional)
  requires: L-rhamnose-proton symporter
H+ [extracellular] + Sorbitol [extracellular] <=> H+ [cytosol] + Sorbitol [cytosol] (rxn05648; conditional)
  requires: Glucitol/sorbitol-specific transport protein gutA
H+ [extracellular] + 2-keto-3-deoxygluconate [extracellular] <=> H+ [cytosol] + 2-keto-3-deoxygluconate [cytosol] (rxn05681; conditional)
  requires: 2-keto-3-deoxygluconate permease (KDG permease)
Phosphate + Glycogen <=> Glucose-1-phosphate + glycogen(n-1) (rxn05740; conditional)
  requires: Glycogen phosphorylase (EC 2.4.1.1)
ADPglucose + glycogen(n-1) <=> ADP + Glycogen (rxn08615; conditional)
  requires: Glycogen synthase, ADP-glucose transglucosylase (EC 2.4.1.21)
Glycolate + 2-Demethylmenaquinone 8 => Glyoxalate + 2-Demethylmenaquinol 8 (rxn08657; conditional)
  requires: Glycolate dehydrogenase (EC 1.1.99.14), subunit GlcD AND Glycolate dehydrogenase (EC 1.1.99.14), FAD-binding subunit GlcE AND Glycolate dehydrogenase (EC 1.1.99.14), iron-sulfur subunit GlcF
D-Lactate + Ubiquinone-8 => Pyruvate + Ubiquinol-8 (rxn08783; conditional)
  requires: D-lactate dehydrogenase (EC 1.1.1.28)
Phosphate + Maltopentaose <=> Glucose-1-phosphate + Maltotetraose (rxn08941; conditional)
  requires: Maltodextrin phosphorylase (EC 2.4.1.1) OR Glycogen phosphorylase (EC 2.4.1.1)
Phosphate + Maltohexaose <=> Glucose-1-phosphate + Maltopentaose (rxn08942; conditional)
  requires: Maltodextrin phosphorylase (EC 2.4.1.1) OR Glycogen phosphorylase (EC 2.4.1.1)
Phosphate + Maltoheptaose <=> Glucose-1-phosphate + Maltohexaose (rxn08943; conditional)
  requires: Maltodextrin phosphorylase (EC 2.4.1.1)
D-Gulitol [extracellular] <=> D-Gulitol [cytosol] (rxn09661; conditional)
  requires: Glucitol/sorbitol-specific transport protein gutA
H2O + Salicin-6P => D-glucose-6-phosphate + Saligenin (rxn09992; conditional)
  requires: 6-phospho-beta-glucosidase (EC 3.2.1.86)
L-Aspartate [extracellular] + 3 H+ [extracellular] <=> L-Aspartate [cytosol] + 3 H+ [cytosol] (rxn10155; conditional)
  requires: (C4-dicarboxylate transporter DcuB AND C4-dicarboxylate transporter DcuA) OR Anaerobic C4-dicarboxylate transporter DcuB OR Anaerobic C4-dicarboxylate transporter DcuA
2 Phosphate [cytosol] + L-Fucose 1-phosphate [extracellular] <=> 2 Phosphate [extracellular] + L-Fucose 1-phosphate [cytosol] (rxn10188; conditional)
  requires: Hexose phosphate transport protein UhpT
H+ + Malonate => CO2 + Acetate (rxn12206; conditional)
  requires: Malonate decarboxylase beta subunit AND Malonate decarboxylase alpha subunit AND Malonate decarboxylase gamma subunit AND Phosphoribosyl-dephospho-CoA transferase (EC 2.7.7.-) AND Malonate decarboxylase delta subunit
Malonate [extracellular] + Na+ [extracellular] <=> Malonate [cytosol] + Na+ [cytosol] (rxn12432; conditional)
  requires: Malonate transporter, MadM subunit AND Malonate transporter, MadL subunit

These steps belong to the pathway Carbohydrates.